methanogen homoaconitase
Rhea reaction RHEA:68416

Enzyme classification: EC 4.2.1.114, methanogen homoaconitase
Equation: cis-(homo)2aconitate + H2O = (2R,3S)-iso(homo)2citrate
Left side:
- cis-(homo)2aconitate [cis-dihomoaconitate(3−)]: CHEBI:72710; formula C8H7O6, charge -3; SMILES O=C([O-])/C=C(/CCCC(=O)[O-])C(=O)[O-]
- H2O [water]: CHEBI:15377; formula H2O, charge 0; SMILES O
Right side:
- (2R,3S)-iso(homo)2citrate [(−)-threo-isodihomocitrate(3−)]: CHEBI:72722; formula C8H9O7, charge -3; SMILES O=C([O-])CCC[C@H](C(=O)[O-])[C@@H](O)C(=O)[O-]
Reaction SMILES (left to right): O=C([O-])/C=C(/CCCC(=O)[O-])C(=O)[O-].[H]O[H]>>O=C([O-])CCC[C@H](C(=O)[O-])[C@@H](O)C(=O)[O-]
Status: approved, chemically balanced.
Cross-references: MetaCyc R213-RXN; KEGG R10393

Enzymes curated in Swiss-Prot (9 proteins, 4 organisms):
- Methanocaldococcus jannaschii (strain ATCC 43067 / DSM 2661 / JAL-1 / JCM 10045 / NBRC 100440) (Methanococcus jannaschii): hacA, Methanogen homoaconitase large subunit (Q58409; physiological direction left-to-right; experimental; PMID:18765671); hacB, Methanogen homoaconitase small subunit (Q58667; physiological direction left-to-right; experimental; PMID:18765671)
- Methanosarcina acetivorans (strain ATCC 35395 / DSM 2834 / JCM 12185 / C2A): hacB1, Methanogen homoaconitase small subunit 1 (Q8TJM9; physiological direction left-to-right; by similarity); hacA, Probable methanogen homoaconitase large subunit (Q8TLF1; physiological direction left-to-right; by similarity); hacB2, Methanogen homoaconitase small subunit 2 (Q8TRF7; physiological direction left-to-right; by similarity)
- Methanosarcina mazei (strain ATCC BAA-159 / DSM 3647 / Goe1 / Go1 / JCM 11833 / OCM 88) (Methanosarcina frisia): hacB, Methanogen homoaconitase small subunit (Q8PZ49; physiological direction left-to-right; by similarity); hacA, Probable methanogen homoaconitase large subunit (Q8PZT3; physiological direction left-to-right; by similarity)
- Methanothermobacter thermautotrophicus (strain ATCC 29096 / DSM 1053 / JCM 10044 / NBRC 100330 / Delta H) (Methanobacterium thermoautotrophicum): hacB, Methanogen homoaconitase small subunit (O26917; physiological direction left-to-right; by similarity); hacA, Probable methanogen homoaconitase large subunit (O27668; physiological direction left-to-right; by similarity)

Literature: PMID:18765671
